Curated chemical-gene interactions, Comparative Toxicogenomics Database
Organism: Cyprinus carpio

The compound results in increased expression of mRNA:
- CAM, GSTA.1, ITLN2, NPR2, RPL41, RPL6, RPS15, VANGL2, VTG2, VTG3 (PMID 17912697)
- ESR2, VTG1 (PMID 27153368)
- ESR1 (PMID 26032098)

The compound results in decreased expression of mRNA:
- APOB, ODAD4, RTN4, SELENBP1 (PMID 17912697)
- TUBB4B (PMID 16835292)

The compound results in increased activity of protein:
- ESR1 (PMID 22000336)

The compound results in increased expression of protein:
- VTG1 (PMID 27153368)

Interactions in context:
- Cadmium Chloride inhibits the reaction [LHB protein results in increased secretion of the compound] (PMID 23146792)
- LHB protein results in increased secretion of the compound (PMID 23146792, 23423282)
- Phenol inhibits the reaction [LHB protein results in increased secretion of the compound] (PMID 23423282)

Effects on cell and tissue processes:
- [Diethylhexyl Phthalate affects estrogen metabolic process] which results in decreased abundance of the compound, in Serum (PMID 39662688)
- the compound results in increased positive regulation of DNA-binding transcription factor activity, in HEK293 Cells (PMID 21721020)
- [the compound results in increased positive regulation of DNA-binding transcription factor activity] which results in increased positive regulation of intracellular estrogen receptor signaling pathway, in HEK293 Cells (PMID 21721020)

Compound: Estradiol (MeSH D004958)
